Reaction: H(+) (MNXM1) + 1,2-di-(9Z,12Z,15Z-octadecatrienoyl)-sn-glycero-3-phosphoethanolamine (MNXM32583) + L-serine (MNXM737787) = ethanolamine (MNXM218) + PS(18:3(9Z,12Z,15Z)/18:3(9Z,12Z,15Z)) (MNXM32585)
Mass and charge balanced.

The same reaction in each source database:
- ModelSEED: L-Serine + 1,2-(9Z,12Z,15Z-octadecatrienoyl)-sn-glycero-3-phosphoethanolamine = Aminoethanol + 1,2-(9Z,12Z,15Z-octadecatrienoyl)-sn-glycero-3-phosphoserine

Names: L-serine-phosphatidylethanolamine phosphatidyltransferase; L-1-phosphatidylethanolamine:L-serine phosphatidyltransferase; PTDSS2 (gene name); RXN-1382.c.metaexp.CPD-8297_CPD-8342; phosphatidylserine synthase 2; serine-exchange enzyme II; RXN-1382.e.metaexp.CPD-8297_CPD-8342
EC numbers: 2.7.8.29 (L-serine-phosphatidylethanolamine phosphatidyltransferase)
Source identifiers: ModelSEED rxn23685, ModelSEED rxn37204
MetaNetX MNXR176699
